Reaction: Acetyl-CoA + Malonyl-CoA <-> Coenzyme A + Acetoacetyl-CoA (SABIO-RK)

Streptomyces sp.: acetoacetyl-CoA synthase (EC 2.3.1.194).
  - Malonyl-CoA + Acetyl-CoA => Coenzyme A + Acetoacetyl-CoA; rate law Michaelis-Menten; recombinant; pH 8, 30 °C; Km(Malonyl-CoA) 2.8e-05 ± 2e-06 M, concentration(Acetyl-CoA) 0.0002 M, concentration(Malonyl-CoA) 1e-05 to 0.0001 M, Vmax 0.0001483 ± 5e-06 mol s^-1 g^-1, concentration(unknown compound) 0.005 mg/ml
Streptomyces sp.: acetoacetyl-CoA synthase (EC 2.3.1.194), nphT7 (D7URV0). Source: Unprecedented acetoacetyl-coenzyme A synthesizing enzyme of the thiolase superfamily involved in the mevalonate pathway (PMID 20534558).
  - Acetyl-CoA + Malonyl-CoA => Coenzyme A + Acetoacetyl-CoA; rate law Michaelis-Menten; recombinant; pH 8, 30 °C; concentration(Malonyl-CoA) 0.0001 M, Km(Acetyl-CoA) 6.8e-05 ± 4e-06 M, concentration(unknown compound) 0.005 mg/ml, concentration(Acetyl-CoA) 1e-05 to 0.0005 M, Vmax 0.0001483 ± 5e-06 mol s^-1 g^-1